Pathway figure: Amyloid-Beta-Induced Dendritic Spine Elimination Requires Ca2+-Permeable AMPA Receptors, AKAP-Calcineurin-NFAT Signaling, and the NFAT Target Gene Mdm2
Paper: Amyloid-β-Induced Dendritic Spine Elimination Requires Ca2+-Permeable AMPA Receptors, AKAP-Calcineurin-NFAT Signaling, and the NFAT Target Gene Mdm2. Tyler P. Martinez, et al. eNeuro. 2024 Mar;11(3). PMC10925900, F7
Text mining of the figure suggests these Homo sapiens genes: NFATC4, NFATC3, C3, MDM2

Caption: Diagram summarizing the CP-AMPAR-AKAP-CaN-NFAT-Mdm2 excitation-transcription coupling signaling pathway required for Aβ-mediated dendritic spine loss characterized in this study
